Csnk1e (MGI:MGI:1351660)
GO-CAM causal activity model. Organism: Mus musculus.

Annotated activities:
- Csnk1e acts causally upstream of or within protein phosphorylation [PMID 14966280]
- Csnk1e acts causally upstream of or within positive regulation of canonical Wnt signaling pathway [PMID 17606995]
- Csnk1e acts causally upstream of or within negative regulation of Wnt signaling pathway [PMID 14966280]
- Csnk1e acts causally upstream of or within circadian rhythm [PMID 12024206]
- Csnk1e acts causally upstream of or within intracellular protein localization (primary input Dvl1) [PMID 14966280]
Other statements:
- Csnk1e (part of ribonucleoprotein complex) [PMID 21709260]